Organism: Homo sapiens
Source: CORUM
Cell line: HEK293 cells
Purification: coimmunoprecipitation
Reference: PMID 30521377

Subunits (2):
- SLC29A1 (solute carrier family 29 member 1 (Augustine blood group)): Equilibrative nucleoside transporter 1
- SLC29A2 (solute carrier family 29 member 2): Equilibrative nucleoside transporter 2

Complex: SLC29A1-SLC29A2 complex
The confocal microscopy of HEK-293 cells, coexpressing both transporter proteins, revealed hENT1 (human SLC29A1) present at the plasma membrane and hENT2 (human SLC29A2) located at the submembrane region in basal conditions. Heteromerization of hENTs decreases hENT1-mediated uptake and increases hENT2-mediated uptake. a novel mechanism of regulation of hENTs by oligomerization is proposed. This involves the formation of oligomers among hENT proteins in a way in which changes in the oligomeric status of hENT1 and hENT2 rapidly modify the uptake profile of nucleosides and nucleobases. The type of hENT oligomers formed is a consequence of changes in the subcellular localization of hENT2 proteins, which would ultimately be orchestrated by a complex network of kinase and phosphatase pathways. The existence of protein-protein interactions between human ENT1(SLC29A1) and ENT2 (SLC29A2) proteins in human cells and the formation of hetero- and homo-oligomers at the plasma membrane and the submembrane region.
Functions: regulation of nucleobase-containing compound transport; regulation of nucleoside transport
